Ferric pyrophosphate, soluble (JAN)
KEGG drug D04946
Also called: Incremin (TN)

Properties:
* Formula: (C6H4O7. Fe. Na). (P2H4O7. Fe)x

Efficacy:
* Anti-anemic, Hematinic, Supplement (iron)

Class:
* Blood modifier agent
* DG01694  Iron preparation

Classification:
* Therapeutic category of drugs in Japan > 3  Agents affecting metabolism > 32  Nutrients, tonics > 322  Mineral preparations > 3222  Iron compounds
* Classification of Japanese OTC drugs > Agents for circulatory system and blood > 24 Anemia drugs
* Risk category of Japanese OTC drugs > Second-class OTC drugs > Inorganic and organic chemicals > Ferric pyrophosphate
* Drug groups > Blood modifier agent > DG01694  Iron preparation

Comment:
* Component of Troph-iron (TN)
* Therapeutic category: 3222
* Product: D04946<JP>

Cross-references:
* CAS: 1332-96-3
* PubChem: 17398227
